One subsystem of iRC1080, a genome-scale metabolic model of Chlamydomonas reinhardtii: 111 reactions and 82 genes.

1. ADPribose diphosphatase, EC 3.6.1.13
   ADPribose + H2O -> AMP + 2 H+ + Alpha-D-Ribose 5-phosphate  (cytosol)
   Genes: CRv4_Au5_s16_g6223_t3 or CRv4_Au5_s3_g10936_t1 or CRv4_Au5_s3_g10937_t1

2. Phosphoribosylpyrophosphate synthetase, EC 2.7.6.1
   ATP + Alpha-D-Ribose 5-phosphate -> AMP + H+ + 5-Phospho-alpha-D-ribose 1-diphosphate  (cytosol)
   Genes: CRv4_Au5_s8_g15040_t1 or CRv4_Au5_s9_g15363_t1

3. Adenine phosphoribosyltransferase, EC 2.4.2.8, 2.4.2.7
   Adenine + 5-Phospho-alpha-D-ribose 1-diphosphate <-> AMP + Diphosphate  (cytosol)
   Genes: CRv4_Au5_s17_g7138_t1 or CRv4_Au5_s17_g7207_t1 or CRv4_Au5_s3_g11336_t1 or CRv4_Au5_s8_g14643_t1

4. Xanthine phosphoribosyltransferase, EC 2.4.2.8, 2.4.2.22
   5-Phospho-alpha-D-ribose 1-diphosphate + Xanthine <-> Diphosphate + Xanthosine 5'-phosphate  (cytosol)
   Genes: CRv4_Au5_s17_g7207_t1 or CRv4_Au5_s3_g11336_t1 or CRv4_Au5_s8_g14643_t1

5. 5'-nucleotidase (XMP), EC 3.1.3.5
   H2O + Xanthosine 5'-phosphate -> Phosphate + Xanthosine  (cytosol)
   Genes: CRv4_Au5_s10_g777_t1 or CRv4_Au5_s13_g4526_t1

6. Xanthosine hydrolase, EC 3.2.2.1
   H2O + Xanthosine -> D-Ribose + Xanthine  (cytosol)
   Genes: CRv4_Au5_s4_g11759_t1

7. Xanthine dehydrogenase, EC 1.17.1.4
   H2O + NAD+ + Xanthine -> H+ + NADH + Urate  (cytosol)
   Genes: CRv4_Au5_s12_g3964_t1

8. GMP synthase, EC 6.3.5.2
   ATP + Ammonium + Xanthosine 5'-phosphate -> AMP + GMP + 2 H+ + Diphosphate  (cytosol)
   Genes: CRv4_Au5_s2_g8657_t1

9. Guanylate kinase (GMP:ATP), EC 2.7.4.8
   ATP + GMP -> ADP + GDP  (cytosol)
   Genes: CRv4_Au5_s2_g8501_t1 or CRv4_Au5_s2_g9400_t1 or CRv4_Au5_s8_g15010_t1

10. GMP-5'-nucleotidase, EC 3.1.3.5
   GMP + H2O -> Guanosine + H+ + Phosphate  (cytosol)
   Genes: CRv4_Au5_s10_g777_t1 or CRv4_Au5_s13_g4526_t1

11. Ribosylpyrimidine nucleosidase, EC 3.2.2.8, 3.2.2.1
   Guanosine + H2O -> Guanine + D-Ribose  (cytosol)
   Genes: CRv4_Au5_s4_g11759_t1

12. GMP:diphosphate 5-phospho-alpha-D-ribosyltransferase, EC 2.4.2.8, 2.4.2.7, 2.4.2.22
   Guanine + H+ + 5-Phospho-alpha-D-ribose 1-diphosphate <-> GMP + Diphosphate  (cytosol)
   Genes: CRv4_Au5_s17_g7138_t1 or CRv4_Au5_s17_g7207_t1 or CRv4_Au5_s3_g11336_t1 or CRv4_Au5_s8_g14643_t1

13. Guanine deaminase, EC 3.5.4.3
   Guanine + H2O + 2 H+ -> Ammonium + Xanthine  (cytosol)
   Genes: CRv4_Au5_s1_g2142_t1

14. GMP synthase, EC 6.3.5.2
   ATP + L-Glutamine + H2O + Xanthosine 5'-phosphate -> AMP + L-Glutamate + GMP + 2 H+ + Diphosphate  (cytosol)
   Genes: CRv4_Au5_s2_g8657_t1

15. Hypoxanthine phosphoribosyltransferase (Hypoxanthine), EC 2.4.2.8
   Hypoxanthine + 5-Phospho-alpha-D-ribose 1-diphosphate <-> IMP + Diphosphate  (cytosol)
   Genes: CRv4_Au5_s17_g7207_t1 or CRv4_Au5_s3_g11336_t1 or CRv4_Au5_s8_g14643_t1

16. Adenylosuccinate synthase, EC 6.3.4.4
   L-Aspartate + GTP + IMP -> N6-(1,2-Dicarboxyethyl)-AMP + GDP + 2 H+ + Phosphate  (cytosol)
   Genes: CRv4_Au5_s17_g7726_t1

17. Adenylsuccinate lyase, EC 4.3.2.2
   N6-(1,2-Dicarboxyethyl)-AMP -> AMP + Fumarate  (cytosol)
   Genes: CRv4_Au5_s13_g4375_t1

18. Adenylosuccinate lyase, EC 4.3.2.2
   (S)-2-[5-Amino-1-(5-phospho-D-ribosyl)imidazole-4-carboxamido]succinate <-> 5-Amino-1-(5-Phospho-D-ribosyl)imidazole-4-carboxamide + Fumarate  (cytosol)
   Genes: CRv4_Au5_s13_g4375_t1

19. Phosphoribosylaminoimidazolecarboxamide formyltransferase, EC 2.1.2.3
   10-Formyltetrahydrofolate + 5-Amino-1-(5-Phospho-D-ribosyl)imidazole-4-carboxamide <-> 5-Formamido-1-(5-phospho-D-ribosyl)imidazole-4-carboxamide + 5,6,7,8-Tetrahydrofolate  (cytosol)
   Genes: CRv4_Au5_s65_g13659_t1

20. IMP cyclohydrolase, EC 2.1.2.3, 3.5.4.10
   H2O + IMP <-> 5-Formamido-1-(5-phospho-D-ribosyl)imidazole-4-carboxamide  (cytosol)
   Genes: CRv4_Au5_s65_g13659_t1

21. Phosphoribosylglycinamide formyltransferase, EC 2.1.2.2
   10-Formyltetrahydrofolate + N1-(5-Phospho-D-ribosyl)glycinamide <-> N2-Formyl-N1-(5-phospho-D-ribosyl)glycinamide + H+ + 5,6,7,8-Tetrahydrofolate  (cytosol)
   Genes: CRv4_Au5_s12_g4077_t1

22. Phosphoribosylformylglycinamidine synthase, EC 6.3.5.3
   ATP + N2-Formyl-N1-(5-phospho-D-ribosyl)glycinamide + L-Glutamine + H2O -> ADP + 2-(Formamido)-N1-(5-phospho-D-ribosyl)acetamidine + L-Glutamate + H+ + Phosphate  (cytosol)
   Genes: CRv4_Au5_s8_g14760_t1

23. Phosphoribosylformylglycinamidine cyclo-ligase, EC 6.3.3.1
   ATP + 2-(Formamido)-N1-(5-phospho-D-ribosyl)acetamidine -> ADP + 5-amino-1-(5-phospho-D-ribosyl)imidazole + Phosphate  (cytosol)
   Genes: CRv4_Au5_s7_g13810_t1

24. Phosphoribosylaminoimidazole carboxylase, cytosol, EC 4.1.1.21
   5-amino-1-(5-phospho-D-ribosyl)imidazole + CO2 <-> 5-amino-1-(5-phospho-D-ribosyl)imidazole-4-carboxylate + 2 H+  (cytosol)
   Genes: CRv4_Au5_s12_g3139_t1

25. Phosphoribosylaminoimidazolesuccinocarboxamide synthase, EC 6.3.2.6
   5-amino-1-(5-phospho-D-ribosyl)imidazole-4-carboxylate + L-Aspartate + ATP -> (S)-2-[5-Amino-1-(5-phospho-D-ribosyl)imidazole-4-carboxamido]succinate + ADP + H+ + Phosphate  (cytosol)
   Genes: CRv4_Au5_s19_g8104_t1

26. 5'-nucleotidase (IMP), EC 3.1.3.5, 3.1.3.99
   H2O + IMP -> Inosine + Phosphate  (cytosol)
   Genes: CRv4_Au5_s10_g777_t1 or CRv4_Au5_s13_g4526_t1

27. Inosine hydrolase, EC 3.2.2.8, 3.2.2.2, 3.2.2.1
   H2O + Inosine -> Hypoxanthine + D-Ribose  (cytosol)
   Genes: CRv4_Au5_s4_g11759_t1

28. Hypoxanthine dehydrogenase, EC 1.17.1.4
   H2O + Hypoxanthine + NAD+ -> H+ + NADH + Xanthine  (cytosol)
   Genes: CRv4_Au5_s12_g3964_t1

29. IMP dehydrogenase, EC 1.1.1.205
   H2O + IMP + NAD+ -> H+ + NADH + Xanthosine 5'-phosphate  (cytosol)
   Genes: CRv4_Au5_s14_g5347_t1

30. Glutamine phosphoribosyldiphosphate amidotransferase, EC 2.4.2.14
   L-Glutamine + H2O + 5-Phospho-alpha-D-ribose 1-diphosphate -> L-Glutamate + Diphosphate + 5-Phospho-beta-D-ribosylamine  (cytosol)

31. Phosphoribosylamine---glycine ligase, EC 6.3.4.13
   ATP + Glycine + 5-Phospho-beta-D-ribosylamine -> ADP + N1-(5-Phospho-D-ribosyl)glycinamide + 2 H+ + Phosphate  (cytosol)
   Genes: CRv4_Au5_s31_g11379_t1

32. Adenylate kinase, EC 2.7.4.3
   AMP + ATP -> 2 ADP  (cytosol)
   Genes: CRv4_Au5_s12_g4215_t1 or CRv4_Au5_s2_g8436_t1 or CRv4_Au5_s8_g15005_t1

33. ATP:AMP phosphotransferase, chloroplast, EC 2.7.4.3
   AMP + ATP -> 2 ADP  (chloroplast)
   Genes: CRv4_Au5_s12_g2970_t1 or CRv4_Au5_s2_g8436_t1 or CRv4_Au5_s8_g15005_t1

34. Adenylate kinase  mitochondrial, EC 2.7.4.3
   AMP + ATP -> 2 ADP  (mitochondria)
   Genes: CRv4_Au5_s2_g8436_t1 or CRv4_Au5_s8_g15005_t1

35. Deoxyadenylate kinase, EC 2.7.4.11, 2.7.4.13, 2.7.4.3
   ATP + DAMP -> ADP + DADP  (cytosol)
   Genes: CRv4_Au5_s12_g4215_t1 or CRv4_Au5_s2_g8436_t1 or CRv4_Au5_s8_g15005_t1

36. Nucleoside-diphosphate kinase (ATP:dADP), EC 2.7.4.6
   ATP + DADP -> ADP + DATP  (cytosol)
   Genes: CRv4_Au5_s12_g4237_t1 or CRv4_Au5_s16_g6072_t1 or CRv4_Au5_s16_g6147_t1 or CRv4_Au5_s26_g9990_t1

37. ATP:dAMP phosphotransferase, chloroplast, EC 2.7.4.11, 2.7.4.13, 2.7.4.3
   ATP + DAMP -> ADP + DADP  (chloroplast)
   Genes: CRv4_Au5_s12_g2970_t1 or CRv4_Au5_s2_g8436_t1 or CRv4_Au5_s8_g15005_t1

38. ATP:dAMP phosphotransferase, mitochondria, EC 2.7.4.11, 2.7.4.13, 2.7.4.3
   ATP + DAMP -> ADP + DADP  (mitochondria)
   Genes: CRv4_Au5_s2_g8436_t1 or CRv4_Au5_s8_g15005_t1

39. DATP:pyruvate 2-O-phosphotransferase, EC 2.7.1.40
   DADP + H+ + Phosphoenolpyruvate -> DATP + Pyruvate  (mitochondria)
   Genes: CRv4_Au5_s12_g3734_t1 or CRv4_Au5_s2_g9759_t1

40. Nucleoside-diphosphate kinase, mitochondria, EC 2.7.4.6
   ATP + DADP -> ADP + DATP  (mitochondria)
   Genes: CRv4_Au5_s26_g9990_t1

41. ATP:adenylylsulfate 3'-phosphotransferase, chloroplast, EC 2.7.1.25
   Adenosine 5'-phosphosulfate + ATP -> ADP + H+ + 3'-Phosphoadenylyl sulfate  (chloroplast)
   Genes: CRv4_Au5_s16_g6603_t1

42. ATP:adenylylsulfate 3'-phosphotransferase, mitochondria, EC 2.7.1.25
   Adenosine 5'-phosphosulfate + ATP -> ADP + H+ + 3'-Phosphoadenylyl sulfate  (mitochondria)
   Genes: CRv4_Au5_s16_g6603_t1

43. ADP:ATP adenylyltransferase, EC 2.7.7.53
   ADP + ATP + H+ -> P1,P4-Bis(5'-adenosyl) tetraphosphate + Phosphate  (nucleus)
   Genes: CRv4_Au5_s16_g6038_t1

44. Bis(5'-nucleosyl)-tetraphosphatase (symmetrical), EC 3.6.1.41
   P1,P4-Bis(5'-adenosyl) tetraphosphate + H2O -> 2 ADP + 2 H+  (nucleus)
   Genes: CRv4_Au5_s1_g1601_t1

45. ATP:dGDP phosphotransferase, mitochondria, EC 2.7.4.6
   ATP + DGDP + H+ -> ADP + DGTP  (mitochondria)
   Genes: CRv4_Au5_s26_g9990_t1

46. Adenylate cyclase, EC 4.6.1.1
   ATP -> CAMP + Diphosphate  (cytosol)
   Genes: CRv4_Au5_s1_g2037_t1

47. 3',5'-cyclic-nucleotide phosphodiesterase, EC 3.1.4.53, 3.1.4.17
   CAMP + H2O -> AMP + H+  (cytosol)
   Genes: CRv4_Au5_s12_g3057_t1 or CRv4_Au5_s12_g3265_t1 or CRv4_Au5_s14_g5412_t1 or CRv4_Au5_s14_g5413_t1 or CRv4_Au5_s14_g5413_t2 or CRv4_Au5_s15_g6002_t1 or CRv4_Au5_s7_g14281_t1 or CRv4_Au5_s18_g7954_t1

48. Adenylate cyclase, nucleus, EC 4.6.1.1
   ATP -> CAMP + Diphosphate  (nucleus)
   Genes: CRv4_Au5_s1_g2037_t1

49. Adenosine 3',5'-phosphate 5'-nucleotidohydrolase, nucleus, EC 3.1.4.53, 3.1.4.17
   CAMP + H2O -> AMP + H+  (nucleus)
   Genes: CRv4_Au5_s12_g3057_t1 or CRv4_Au5_s12_g3265_t1 or CRv4_Au5_s14_g5412_t1 or CRv4_Au5_s14_g5413_t1 or CRv4_Au5_s14_g5413_t2 or CRv4_Au5_s15_g6002_t1 or CRv4_Au5_s7_g14281_t1 or CRv4_Au5_s18_g7954_t1

50. Nucleoside-diphosphate kinase (ATP:GDP), EC 2.7.4.6
   ATP + GDP -> ADP + GTP  (cytosol)
   Genes: CRv4_Au5_s12_g4237_t1 or CRv4_Au5_s16_g6072_t1 or CRv4_Au5_s16_g6147_t1 or CRv4_Au5_s26_g9990_t1

51. ATP:GDP phosphotransferase, mitochondria, EC 2.7.4.6
   ATP + GDP + H+ -> ADP + GTP  (mitochondria)
   Genes: CRv4_Au5_s26_g9990_t1

52. Nucleoside diphosphate kinase  ATPIDP, EC 2.7.4.6
   ATP + IDP -> ADP + ITP  (cytosol)
   Genes: CRv4_Au5_s12_g4237_t1 or CRv4_Au5_s16_g6072_t1 or CRv4_Au5_s16_g6147_t1 or CRv4_Au5_s26_g9990_t1

53. Nucleoside triphosphate pyrophosphorylase (itp), EC 3.6.1.8, 3.6.1.-, 3.6.1.9
   H2O + ITP -> H+ + IMP + Diphosphate  (cytosol)
   Genes: CRv4_Au5_s11_g2513_t1

54. ATP:IDP phosphotransferase, mitochondria, EC 2.7.4.6
   ATP + IDP -> ADP + ITP  (mitochondria)
   Genes: CRv4_Au5_s26_g9990_t1

55. Adenosine kinase, mitochondria, EC 2.7.1.74, 2.7.1.20
   Adenosine + ATP -> ADP + AMP + H+  (mitochondria)
   Genes: CRv4_Au5_s3_g11232_t1

56. Nucleoside diphosphatase  ADP, EC 3.6.1.5, 3.1.3.2, 3.6.1.9, 3.6.1.53, 3.6.1.15
   ADP + H2O -> AMP + H+ + Phosphate  (cytosol)
   Genes: CRv4_Au5_s6_g12868_t1

57. ATP phosphohydrolase, mitochondria, EC 3.6.1.5, 3.6.3.34, 3.6.3.20, 3.6.3.53, 3.6.3.8, 3.6.3.32, 3.6.4.12, 3.6.3.48, 3.6.3.40, 3.6.3.9, 3.6.3.23, 3.6.3.22, 3.6.3.54, 3.6.3.1, 3.6.1.8, 3.6.3.29, 3.6.3.17, 3.6.3.50, 3.6.3.39, 3.6.3.19, 3.6.3.4, 3.6.3.35, 3.6.3.16, 3.6.4.4, 3.6.3.37, 3.6.4.8, 3.6.3.31, 3.6.3.6, 3.6.4.5, 3.6.3.52, 3.6.3.2, 3.6.3.14, 3.6.3.51, 3.6.3.25, 3.6.3.38, 3.6.3.33, 3.6.3.43, 3.6.4.10, 3.6.4.13, 3.6.3.3, 3.6.3.10, 3.6.3.24, 3.6.3.44, 3.6.3.15, 3.6.3.5, 3.6.1.3, 3.6.1.15, 3.6.4.2, 3.6.4.3, 3.6.3.42, 3.6.3.11, 3.6.3.28, 3.6.3.30, 3.6.4.1, 3.6.4.11, 3.6.3.47, 3.6.4.6, 3.6.3.36, 3.6.3.21, 3.6.3.12, 3.6.3.18, 3.6.3.26, 3.6.3.27, 3.6.3.7, 3.6.4.9, 3.6.4.7, 3.6.3.46, 3.6.3.41, 3.6.3.49
   ATP + H2O -> ADP + H+ + Phosphate  (mitochondria)
   Genes: CRv4_Au5_s1_g1728_t1 or CRv4_Au5_s6_g12868_t1

58. Adenylosuccinate synthase, chloroplast, EC 6.3.4.4
   L-Aspartate + GTP + IMP -> N6-(1,2-Dicarboxyethyl)-AMP + GDP + 3 H+ + Phosphate  (chloroplast)
   Genes: CRv4_Au5_s17_g7726_t1

59. DGTP:pyruvate 2-O-phosphotransferase, mitochondria, EC 2.7.1.40
   DGDP + 2 H+ + Phosphoenolpyruvate -> DGTP + Pyruvate  (mitochondria)
   Genes: CRv4_Au5_s12_g3734_t1 or CRv4_Au5_s2_g9759_t1

60. 5'-nucleotidase (AMP), EC 3.1.3.5
   AMP + H2O -> Adenosine + Phosphate  (cytosol)
   Genes: CRv4_Au5_s10_g777_t1 or CRv4_Au5_s13_g4526_t1

61. Adenosine deaminase, EC 3.5.4.4
   Adenosine + H2O + H+ -> Inosine + Ammonium  (cytosol)
   Genes: CRv4_Au5_s3_g10375_t1 or CRv4_Au5_s5_g12268_t1

62. Adenosine kinase, EC 2.7.1.74, 2.7.1.20
   Adenosine + ATP -> ADP + AMP + H+  (cytosol)
   Genes: CRv4_Au5_s3_g11232_t1

63. Adenosine hydrolase, EC 3.2.2.8, 3.2.2.7, 3.2.2.1
   Adenosine + H2O -> Adenine + D-Ribose  (cytosol)
   Genes: CRv4_Au5_s4_g11759_t1

64. Adenosine monophosphate deaminase, EC 3.5.4.17, 3.5.4.6
   AMP + H2O + H+ -> IMP + Ammonium  (cytosol)
   Genes: CRv4_Au5_s12_g3698_t1

65. APS:ATP adenylyltransferase, EC 2.7.7.53
   Adenosine 5'-phosphosulfate + ATP -> P1,P4-Bis(5'-adenosyl) tetraphosphate + Sulfate  (nucleus)
   Genes: CRv4_Au5_s16_g6038_t1

66. Bis(5'-adenosyl)-triphosphatase, EC 3.6.1.29
   P1,P3-Bis(5'-adenosyl) triphosphate + H2O -> ADP + AMP + 2 H+  (nucleus)
   Genes: CRv4_Au5_s6_g12858_t1 or CRv4_Au5_s22_g9847_t1

67. 5'-nucleotidase (dAMP), EC 3.1.3.5, 3.1.3.89
   DAMP + H2O <-> Deoxyadenosine + Phosphate  (cytosol)
   Genes: CRv4_Au5_s10_g777_t1 or CRv4_Au5_s13_g4526_t1

68. Deoxyadenosine deaminase, EC 3.5.4.4
   Deoxyadenosine + H2O + H+ -> Deoxyinosine + Ammonium  (cytosol)
   Genes: CRv4_Au5_s3_g10375_t1 or CRv4_Au5_s5_g12268_t1

69. Ribonucleoside-diphosphate reductase (ADP), EC 1.17.4.1
   ADP + Reduced thioredoxin -> DADP + H2O + Oxidized thioredoxin  (cytosol)
   Genes: (CRv4_Au5_s12_g2932_t1 and CRv4_Au5_s12_g2898_t1 and CRv4_Au5_s12_g4161_t1) or (CRv4_Au5_s12_g2932_t1 and CRv4_Au5_s12_g2898_t1 and CRv4_Au5_s9_g15314_t1) or (CRv4_Au5_s12_g2932_t1 and CRv4_Au5_s12_g3262_t1 and CRv4_Au5_s12_g4161_t1) or (CRv4_Au5_s12_g2932_t1 and CRv4_Au5_s12_g3262_t1 and CRv4_Au5_s9_g15314_t1)

70. Ribonucleoside-diphosphate reductase (GDP), EC 1.17.4.1
   GDP + Reduced thioredoxin -> DGDP + H2O + Oxidized thioredoxin  (cytosol)
   Genes: (CRv4_Au5_s12_g2932_t1 and CRv4_Au5_s12_g2898_t1 and CRv4_Au5_s12_g4161_t1) or (CRv4_Au5_s12_g2932_t1 and CRv4_Au5_s12_g2898_t1 and CRv4_Au5_s9_g15314_t1) or (CRv4_Au5_s12_g2932_t1 and CRv4_Au5_s12_g3262_t1 and CRv4_Au5_s12_g4161_t1) or (CRv4_Au5_s12_g2932_t1 and CRv4_Au5_s12_g3262_t1 and CRv4_Au5_s9_g15314_t1)

71. Nucleoside-diphosphate kinase (ATP:dGDP), EC 2.7.4.6
   ATP + DGDP -> ADP + DGTP  (cytosol)
   Genes: CRv4_Au5_s12_g4237_t1 or CRv4_Au5_s16_g6072_t1 or CRv4_Au5_s16_g6147_t1 or CRv4_Au5_s26_g9990_t1

72. Nucleoside triphosphate pyrophosphorylase (dgtp), EC 3.6.1.-, 3.6.1.19, 3.6.1.9
   DGTP + H2O -> DGMP + H+ + Diphosphate  (cytosol)
   Genes: CRv4_Au5_s11_g2513_t1

73. Deoxyguanylate kinase (dGMP:ATP), EC 2.7.4.13, 2.7.4.12, 2.7.4.8
   ATP + DGMP -> ADP + DGDP  (cytosol)
   Genes: CRv4_Au5_s2_g8501_t1 or CRv4_Au5_s2_g9400_t1 or CRv4_Au5_s8_g15010_t1

74. DGTP:pyruvate 2-O-phosphotransferase, cytosol, EC 2.7.1.40
   DGDP + H+ + Phosphoenolpyruvate -> DGTP + Pyruvate  (cytosol)
   Genes: CRv4_Au5_s12_g3734_t1 or CRv4_Au5_s2_g9759_t1

75. 5'-nucleotidase (dGMP), EC 3.1.3.5, 3.1.3.89
   DGMP + H2O <-> Deoxyguanosine + Phosphate  (cytosol)
   Genes: CRv4_Au5_s10_g777_t1 or CRv4_Au5_s13_g4526_t1

76. Ribonucleoside triphosphate reductase  GTP, EC 1.17.4.2
   GTP + Reduced thioredoxin -> DGTP + H2O + Oxidized thioredoxin  (cytosol)
   Genes: (CRv4_Au5_s27_g10030_t1 and CRv4_Au5_s12_g4161_t1) or (CRv4_Au5_s27_g10030_t1 and CRv4_Au5_s9_g15314_t1)

77. Nucleoside diphosphatase  GDP, EC 3.6.1.6, 3.6.1.5, 3.6.1.42
   GDP + H2O -> GMP + H+ + Phosphate  (cytosol)
   Genes: CRv4_Au5_s6_g12868_t1

78. Ribonucleoside triphosphate reductase  ATP, EC 1.17.4.2
   ATP + Reduced thioredoxin -> DATP + H2O + Oxidized thioredoxin  (cytosol)
   Genes: (CRv4_Au5_s27_g10030_t1 and CRv4_Au5_s12_g4161_t1) or (CRv4_Au5_s27_g10030_t1 and CRv4_Au5_s9_g15314_t1)

79. Sulfate adenylyltransferase, EC 2.7.7.4
   ATP + H+ + Sulfate -> Adenosine 5'-phosphosulfate + Diphosphate  (cytosol)
   Genes: CRv4_Au5_s2_g8949_t1 or CRv4_Au5_s3_g11218_t1

80. Adenylyl-sulfate kinase, EC 2.7.1.25
   Adenosine 5'-phosphosulfate + ATP -> ADP + H+ + 3'-Phosphoadenylyl sulfate  (cytosol)
   Genes: CRv4_Au5_s16_g6603_t1

81. 3'-Phosphoadenylylsulfate:protein-tyrosine O-sulfotransferase
   3'-Phosphoadenylyl sulfate + L-Tyrosine -> Adenosine 3',5'-bisphosphate + Protein L-tyrosine sulfate  (cytosol)
   Genes: CRv4_Au5_s10_g939_t1

82. 3',5'-bisphosphate nucleotidase, EC 3.1.3.7, 3.1.3.97
   H2O + Adenosine 3',5'-bisphosphate -> AMP + Phosphate  (cytosol)
   Genes: CRv4_Au5_s8_g14985_t1

83. Urate oxidase, EC 1.7.3.3
   H2O + O2 + Urate -> 5-Hydroxyisourate + Hydrogen peroxide + H+  (mitochondria)
   Genes: CRv4_Au5_s12_g3172_t1

84. Hydroxyisourate hydrolase, EC 3.5.2.17
   5-Hydroxyisourate + H2O -> 5-Hydroxy-2-oxo-4-ureido-2,5-dihydro-1H-imidazole-5-carboxylate  (mitochondria)
   Genes: CRv4_Au5_s17_g7762_t1

85. Allantoin synthetase
   5-Hydroxy-2-oxo-4-ureido-2,5-dihydro-1H-imidazole-5-carboxylate -> Allantoin + CO2 + H+  (mitochondria)

86. (S)(+)-allantoin amidohydrolase, EC 3.5.2.5
   Allantoin + H2O + H+ -> Allantoate  (mitochondria)
   Genes: CRv4_Au5_s13_g4902_t1

87. Allantoate amidinohydrolase, EC 3.5.3.4
   Allantoate + H2O + H+ <-> (-)-Ureidoglycolate + Urea CH4N2O  (mitochondria)

88. Ureidoglycine aminohydrolase, EC 3.5.3.9
   H2O + H+ + Ureidoglycine <-> Ammonium + (-)-Ureidoglycolate  (mitochondria)
   Genes: CRv4_Au5_s13_g4678_t1

89. Allantoate amidinohydrolase (decarboxylating), EC 3.5.3.9
   Allantoate + H2O + H+ -> CO2 + Ammonium + Ureidoglycine  (mitochondria)
   Genes: CRv4_Au5_s13_g4678_t1

90. Nucleoside-triphosphatase (GTP), EC 3.6.1.5, 3.6.5.5, 3.6.1.15, 3.6.5.3, 3.6.5.1, 3.6.5.2, 3.6.5.6, 3.6.5.4
   GTP + H2O -> GDP + H+ + Phosphate  (cytosol)
   Genes: CRv4_Au5_s6_g12868_t1

91. ATP:GTP 3'-diphosphotransferase, EC 2.7.6.5
   ATP + GTP <-> AMP + Guanosine 3'-diphosphate 5'-triphosphate  (cytosol)
   Genes: CRv4_Au5_s3_g10351_t1

92. Guanosine 3'-diphosphate 5'-triphosphate 5'-phosphohydrolase, EC 3.6.1.40, 3.6.1.11
   Guanosine 3'-diphosphate 5'-triphosphate + H2O <-> 2 H+ + Phosphate + Guanosine 3',5'-bis(diphosphate)  (cytosol)
   Genes: CRv4_Au5_s10_g376_t1

93. Guanosine-3',5'-bis(diphosphate) 3'-diphosphatase, EC 3.1.7.2
   H2O + Guanosine 3',5'-bis(diphosphate) <-> GDP + Diphosphate  (cytosol)
   Genes: CRv4_Au5_s3_g10351_t1

94. Pyruvate kinase(3), EC 2.7.1.40
   GDP + H+ + Phosphoenolpyruvate -> GTP + Pyruvate  (cytosol)
   Genes: CRv4_Au5_s12_g3734_t1 or CRv4_Au5_s2_g9759_t1

95. GTP:pyruvate 2-O-phosphotransferase, mitochondria, EC 2.7.1.40
   GDP + 2 H+ + Phosphoenolpyruvate -> GTP + Pyruvate  (mitochondria)
   Genes: CRv4_Au5_s12_g3734_t1 or CRv4_Au5_s2_g9759_t1

96. Guanylate cyclase, EC 4.6.1.2, 4.6.1.1
   GTP -> 3',5'-Cyclic GMP + H+ + Diphosphate  (cytosol)
   Genes: CRv4_Au5_s1_g2037_t1 or CRv4_Au5_s16_g6042_t1 or CRv4_Au5_s7_g13848_t1 or CRv4_Au5_s7_g13857_t1 or CRv4_Au5_s7_g14405_t1 or CRv4_Au5_s9_g15223_t1 or CRv4_Au5_s9_g15248_t1

97. Guanosine 3',5'-cyclic phosphate 5'-nucleotidohydrolase, EC 3.1.4.35, 3.1.4.17
   3',5'-Cyclic GMP + H2O -> GMP  (cytosol)
   Genes: CRv4_Au5_s12_g3057_t1 or CRv4_Au5_s12_g3058_t1 or CRv4_Au5_s14_g5412_t1 or CRv4_Au5_s14_g5413_t1 or CRv4_Au5_s14_g5413_t2 or CRv4_Au5_s15_g6002_t1 or CRv4_Au5_s18_g7954_t1

98. Guanylate cyclase, nucleus, EC 4.6.1.2, 4.6.1.1
   GTP -> 3',5'-Cyclic GMP + H+ + Diphosphate  (nucleus)
   Genes: CRv4_Au5_s1_g2037_t1 or CRv4_Au5_s16_g6042_t1 or CRv4_Au5_s7_g13848_t1 or CRv4_Au5_s7_g13857_t1 or CRv4_Au5_s7_g14405_t1 or CRv4_Au5_s9_g15223_t1 or CRv4_Au5_s9_g15248_t1

99. Guanosine 3',5'-cyclic phosphate 5'-nucleotidohydrolase, nucleus, EC 3.1.4.35, 3.1.4.17
   3',5'-Cyclic GMP + H2O -> GMP + H+  (nucleus)
   Genes: CRv4_Au5_s12_g3057_t1 or CRv4_Au5_s12_g3058_t1 or CRv4_Au5_s14_g5412_t1 or CRv4_Au5_s14_g5413_t1 or CRv4_Au5_s14_g5413_t2 or CRv4_Au5_s15_g6002_t1 or CRv4_Au5_s18_g7954_t1

100. IDP-apyrase, EC 3.6.1.6, 3.6.1.5, 3.6.1.64
   H2O + IDP -> H+ + IMP + Phosphate  (cytosol)
   Genes: CRv4_Au5_s6_g12868_t1

101. IMP dehydrogenase, mitochondria, EC 1.1.1.205
   H2O + IMP + NAD+ -> H+ + NADH + Xanthosine 5'-phosphate  (mitochondria)
   Genes: CRv4_Au5_s14_g5347_t1

102. GMP synthase (glutamine-hydrolysing), mitochondria, EC 6.3.5.2
   ATP + L-Glutamine + H2O + Xanthosine 5'-phosphate -> AMP + L-Glutamate + GMP + 4 H+ + Diphosphate  (mitochondria)
   Genes: CRv4_Au5_s2_g8657_t1

103. GMP synthase, mitochondria, EC 6.3.5.2
   ATP + Ammonium + Xanthosine 5'-phosphate -> AMP + GMP + 4 H+ + Diphosphate  (mitochondria)
   Genes: CRv4_Au5_s2_g8657_t1

104. Nucleoside-triphosphatase (ITP), EC 3.6.1.5
   H+ + IDP + Phosphate -> H2O + ITP  (cytosol)
   Genes: CRv4_Au5_s6_g12868_t1

105. Nucleoside triphosphate pyrophosphorylase (gtp), EC 3.6.1.8, 3.6.1.-, 3.6.1.9
   GTP + H2O -> GMP + H+ + Diphosphate  (cytosol)
   Genes: CRv4_Au5_s11_g2513_t1

106. Nucleoside triphosphate pyrophosphorylase (xtp), EC 3.6.1.66, 3.6.1.-
   H2O + XTP -> H+ + Diphosphate + Xanthosine 5'-phosphate  (cytosol)
   Genes: CRv4_Au5_s11_g2513_t1

107. Phosphoribosylamine---glycine ligase, chloroplast, EC 6.3.4.13
   ATP + Glycine + 5-Phospho-beta-D-ribosylamine -> ADP + N1-(5-Phospho-D-ribosyl)glycinamide + H+ + Phosphate  (chloroplast)
   Genes: CRv4_Au5_s31_g11379_t1

108. Phosphoribosylformylglycinamidine synthase, chloroplast, EC 6.3.5.3
   ATP + N2-Formyl-N1-(5-phospho-D-ribosyl)glycinamide + L-Glutamine + H2O -> ADP + 2-(Formamido)-N1-(5-phospho-D-ribosyl)acetamidine + L-Glutamate + H+ + Phosphate  (chloroplast)
   Genes: CRv4_Au5_s8_g14760_t1

109. Phosphoribosylformylglycinamidine cyclo-ligase, chloroplast, EC 6.3.3.1
   ATP + 2-(Formamido)-N1-(5-phospho-D-ribosyl)acetamidine -> ADP + 5-amino-1-(5-phospho-D-ribosyl)imidazole + H+ + Phosphate  (chloroplast)
   Genes: CRv4_Au5_s7_g13810_t1

110. Phosphoribosylaminoimidazole carboxylase, chloroplast, EC 4.1.1.21
   5-amino-1-(5-phospho-D-ribosyl)imidazole + CO2 <-> 5-amino-1-(5-phospho-D-ribosyl)imidazole-4-carboxylate + H+  (chloroplast)
   Genes: CRv4_Au5_s12_g3139_t1

111. Phosphoribosylaminoimidazolesuccinocarboxamide synthase, chloroplast, EC 6.3.2.6
   5-amino-1-(5-phospho-D-ribosyl)imidazole-4-carboxylate + L-Aspartate + ATP -> (S)-2-[5-Amino-1-(5-phospho-D-ribosyl)imidazole-4-carboxamido]succinate + ADP + H+ + Phosphate  (chloroplast)
   Genes: CRv4_Au5_s19_g8104_t1

Subsystem: Purine metabolism